MAP2K6: innate immunity interactions
Curated in InnateDB. Organism: Homo sapiens.

- DCTN1 physically interacts with MAP2K6 (physical interaction). two hybrid, PMID 15375157; anti tag coimmunoprecipitation, kidney cell line, PMID 15375157
- PLCB2 physically interacts with MAP2K6 (physical interaction). flag tag coimmunoprecipitation, fibroblast, kidney, PMID 12054652
- Phosphorylation of MAP2K6 by TAOK2 (phosphorylation; MAP2K6 as enzyme target, TAOK2 as enzyme). in-gel kinase assay, PMID 11279118
- Phosphorylation of MAP2K6 by ZAK (phosphorylation; ZAK as enzyme, MAP2K6 as enzyme target). in-gel kinase assay, fibroblast, kidney cell line, PMID 11836244
- Phosphorylation of MAP2K6 by PPM1A (dephosphorylation; MAP2K6 as enzyme target, PPM1A as enzyme). phosphatase assay, fibroblast, kidney, PMID 9707433
- Phosphorylation of MAP2K6 by MAP3K7 (phosphorylation reaction; MAP3K7 as enzyme, MAP2K6 as enzyme target). protein kinase assay, PMID 21220427
- Phosphorylation of MAP2K6 by MAP3K7 (phosphorylation; MAP3K7 as enzyme, MAP2K6 as enzyme target). in-gel kinase assay, PMID 11460167
- Phosphorylation of MAP2K6 by MAP3K4 (phosphorylation; MAP2K6 as enzyme target, MAP3K4 as enzyme). in-gel kinase assay, PMID 9841871; in-gel kinase assay, PMID 9305639
- Phosphorylation of MAP2K6 by MAP3K4 (phosphorylation; MAP3K4 as enzyme, MAP2K6 as enzyme target). in-gel kinase assay, PMID 9841871; in-gel kinase assay, PMID 9305639
- Phosphorylation of MAPK14 by MAP2K6 (phosphorylation; MAP2K6 as enzyme, MAPK14 as enzyme target). in-gel kinase assay, PMID 8622669; protein kinase assay, PMID 17255097
- TAOK2 physically interacts with MAP2K6 (physical interaction). coimmunoprecipitation, kidney cell line, PMID 11279118; enzymatic study, PMID 11279118